Proline Synthesis (SEED subsystem)

A scenario is the conversion of a defined substrate into a defined product. Each reaction list is pooled over the scenarios named above it and their alternative paths, so a single conversion may use only some of its reactions.

Scenario: Glutamate to Proline (2 paths)
  ATP + L-Glutamate <=> ADP + L-Glutamyl 5-phosphate (EC 2.7.2.11)
  NADP + Phosphate + L-Glutamate5-semialdehyde <=> NADPH + H+ + L-Glutamyl 5-phosphate (EC 1.2.1.41)
  H2O + NADP + L-Glutamate <=> NADPH + NH3 + 2-Oxoglutarate + H+ (EC 1.4.1.3, 1.4.1.4)
  L-Glutamate5-semialdehyde <=> H2O + H+ + 1-Pyrroline-5-carboxylate
  NADH + 2 H+ + 1-Pyrroline-5-carboxylate => NAD + L-Proline (EC 1.5.1.2)
  NADPH + 2 H+ + 1-Pyrroline-5-carboxylate => NADP + L-Proline (EC 1.5.1.2)